Osmoregulated periplasmic glucan (OPG) biosynthesis in Xanthomonas euvesicatoria pv. vesicatoria (strain 85-10) (Xanthomonas campestris pv. vesicatoria)

Class: Glycan metabolism

Member: Phosphoglycerol transferase I, gene opgB (XCV0446), UniProt Q3BYI6, EC 2.7.8.20
  a phosphatidylglycerol + a membrane-derived-oligosaccharide D-glucose = a 1,2-diacyl-sn-glycerol + a membrane-derived-oligosaccharide 6-(glycerophospho)-D-glucose.
  Location: Cell inner membrane; Multi-pass membrane protein
  Function: Transfers a phosphoglycerol residue from phosphatidylglycerol to the membrane-bound nascent glucan backbones.
  Evidence for the pathway: by sequence model
Member: Glucans biosynthesis glucosyltransferase H, gene opgH (XCV0675), UniProt Q3BXV7, EC 2.4.1.-
  Location: Cell inner membrane; Multi-pass membrane protein
  Function: Involved in the biosynthesis of osmoregulated periplasmic glucans (OPGs).
  Evidence for the pathway: by sequence model
